phenylethylamine degradation II (MetaCyc pathway; reactions matched in BKMS-react)

1. phenylethylamine + acceptor + H2O = phenylacetaldehyde + NH3 + reduced acceptor
   enzyme: methylamine dehydrogenase (amicyanin) (EC 1.4.9.1); aralkylamine dehydrogenase (azurin) (EC 1.4.9.2);  (EC 1.4.98)
   note: see R02613 (1.4.3.21); natural substrates
   ids: KEGG R02612; MetaCyc RXN-11510; SABIO-RK 2517; BRENDA BS261184
2. phenylacetaldehyde + NAD+ + H2O = phenylacetate + NADH + H+
   enzyme: aminobutyraldehyde dehydrogenase (EC 1.2.1.19) [Homo sapiens ALDH1A1, ALDH9A1, ALDH2; Mus musculus Aldh1a1, Aldh9a1, Aldh2; Escherichia coli K-12 patD, puuC; Arabidopsis thaliana ALDH10A8, ALDH10A9]; aldehyde dehydrogenase (NAD+) (EC 1.2.1.3) [Homo sapiens ALDH1A1, ALDH1B1, ALDH3A2, ALDH3B2, ALDH7A1, ALDH9A1, ALDH2; Mus musculus Aldh1a1, Aldh1a7, Aldh1b1, Aldh3a2, Aldh3b2, Aldh3b3, Aldh7a1, Aldh9a1, Aldh2; Saccharomyces cerevisiae S288C ALD2, ALD3, HFD1; Arabidopsis thaliana ALDH22A1, ALDH2B4, ALDH2B7, ALDH2C4, ALDH3F1, ALDH3H1, ALDH3I1, ALDH7B4; Bacillus subtilis subsp. subtilis str. 168 ywdH, aldX, dhaS, aldY]; phenylacetaldehyde dehydrogenase (EC 1.2.1.39) [Escherichia coli K-12 feaB]; aldehyde dehydrogenase [NAD(P)+] (EC 1.2.1.5) [Homo sapiens ALDH3A1, ALDH3B1; Mus musculus Aldh3a1, Aldh3b1; Saccharomyces cerevisiae S288C ALD4]; betaine-aldehyde dehydrogenase (EC 1.2.1.8) [Homo sapiens ALDH7A1; Mus musculus Aldh7a1; Escherichia coli K-12 betA, betB; Arabidopsis thaliana ALDH10A8, ALDH10A9; Bacillus subtilis subsp. subtilis str. 168 gbsA]; aldehyde ferredoxin oxidoreductase (EC 1.2.7.5)
   note: NADP+ (see R02537); natural substrates
   ids: KEGG R02536; MetaCyc PHENDEHYD-RXN; SABIO-RK 2456; BRENDA BR36781,BS374293
Gene names in square brackets are Swiss-Prot proteins with that EC number.